Regulon: HrcA regulon
Organism: Thermoanaerobacter ethanolicus X514
Source: RegPrecise 3
Regulator type: Transcription factor
Size: 6 genes in 2 operons
Method: comparative genomics reconstruction; positions are relative to the first gene's start codon
Biological process: Heat shock response
Effector: Heat shock
Regulator family: HrcA
Regulator locus tag: Teth514_2081
Regulog: HrcA - Thermoanaerobacterales

Regulated operons:
- hrcA-grpE-dnaK-dnaJ. Site: TTAGCACTCAATCGAGTAGAGTGCTAA at -47 (score 7.5). Genes: hrcA (Teth514_2081): Heat shock response transcriptional regulator HrcA, HrcA family; grpE (Teth514_2080): Heat shock protein GrpE; dnaK (Teth514_2079): Chaperone protein DnaK; dnaJ (Teth514_2078): Chaperone protein DnaJ.
- groS-groL. Site: TTAGCACTCACATAAGTTGAGTGCTAA at -53 (score 7.8). Genes: groS (Teth514_0512): Heat shock protein 60 family co-chaperone GroES; groL (Teth514_0513): Heat shock protein 60 family chaperone GroEL.
